HADH (Homo sapiens): relations recorded in Recon X
Pathway Commons derived these pairs by rule from the database's reactions. Any PMIDs belong to those reactions, and may not test the pair.

HADH catalyses a step that follows the step catalysed by ACAA1 [PMID 7567999, 7946524, 11969204]; ACAA2 [PMID 7567999, 7649996, 7775433, 7846063, 7923814, 7946524 and 13 more]; ACADL [PMID 1047780, 7775433, 8973539, 9469587, 9819701, 10407780 and 5 more]; ACADM [PMID 1047780, 8973539, 9469587, 9819701, 10407780, 11135616 and 2 more]; ACADS [PMID 20195903, 20490924]; ACADSB [PMID 1047780, 8973539, 9469587, 9819701, 10407780, 11135616 and 2 more]; ACADVL [PMID 20195903, 20490924]; ACAT1 [PMID 676035, 17143551, 17143552, 20195903, 20490924]; ACOT2 [PMID 9153233, 10092594, 10578051, 10817395, 10944470, 11013297 and 6 more]; ACOT7 [PMID 9153233, 10092594, 10578051, 10817395, 10944470, 11013297 and 6 more]; ACOX1 [PMID 1047780, 7775433, 8973539, 10407780, 11135616, 11356164 and 3 more]; ACSL1 [PMID 9784915, 10479480, 10675551, 11707336, 20195903, 20490924]; ACSL3 [PMID 9784915, 10479480, 10675551, 11707336, 20195903, 20490924]; ACSL4 [PMID 9784915, 10479480, 10675551, 11707336, 20195903, 20490924]; ACSL5 [PMID 9784915, 10479480, 10675551, 11707336, 20195903, 20490924]; ACSM1 [PMID 3297476, 11470804, 20195903, 20490924]; ACSS1 [PMID 4140137, 4190298, 10727395]; ACSS2 [PMID 4140137, 4190298, 10727395]; ACSS3 [PMID 4140137, 4190298, 10727395]; ADH1A [PMID 20195903, 20490924]; ADH1B [PMID 20195903, 20490924]; ADH1C [PMID 20195903, 20490924]; ADH4 [PMID 20195903, 20490924]; ADH5 [PMID 20195903, 20490924]; ADH6 [PMID 20195903, 20490924].
HADH catalyses a step that follows the step catalysed by ADH7 [PMID 20195903, 20490924]; ALAS1 [PMID 2263504, 20195903, 20490924]; ALAS2 [PMID 2263504, 20195903, 20490924]; ALDH1B1 [PMID 12654921, 20195903, 20490924]; ALDH2 [PMID 12654921, 20195903, 20490924]; ALDH3A2 [PMID 12654921, 20195903, 20490924]; ALDH7A1 [PMID 12654921, 20195903, 20490924]; ALDH9A1 [PMID 12654921, 20195903, 20490924]; AUH [PMID 7558027, 9073515, 17143551, 17143552]; BCKDHB [PMID 2699399, 9665099, 20195903, 20490924]; COASY [PMID 12654921, 20195903, 20490924]; CPT2 [PMID 20195903, 20490924]; CRAT [PMID 3759988, 11257506, 20195903, 20490924]; CS [PMID 9933076, 16006620, 20195903, 20490924]; CYP4F8 [PMID 10405341, 10727395]; ECHDC2 [PMID 7558027, 9073515, 17143551, 17143552]; ECHS1 [PMID 1121275, 2817332, 4452359, 6137188, 7558027, 7567999 and 27 more]; ECI1 [PMID 7775433, 11356164, 20195903, 20490924]; ECI2 [PMID 7775433, 11356164, 20195903, 20490924]; ENPP1 [PMID 1121274, 1679347, 3194209, 6378901, 8241273, 20195903 and 1 more]; ENTPD1 [PMID 7592562, 11923312, 11994049, 13163064, 15893380, 20195903 and 1 more]; ENTPD3 [PMID 7592562, 11923312, 11994049, 13163064, 15893380, 20195903 and 1 more]; ENTPD8 [PMID 7592562, 11923312, 11994049, 13163064, 15893380, 20195903 and 1 more]; ESD [PMID 4436331, 8460164, 10727395]; ETFA [PMID 3170610, 7601336, 20195903, 20490924].
HADH catalyses a step that follows the step catalysed by ETFB [PMID 3170610, 7601336, 20195903, 20490924]; FASN [PMID 4452359, 6137188, 7567999, 7834997, 8962082, 11750882 and 2 more]; GCAT [PMID 2263504, 10712613, 20195903, 20490924]; GGT1 [PMID 4452359, 6137188, 7567999, 7834997, 8962082, 11750882]; GGT5 [PMID 4452359, 6137188, 7567999, 7834997, 8962082, 11750882]; GLYAT [PMID 657530, 3707752, 10079066, 10903396, 11406611, 20195903 and 1 more]; GLYCTK [PMID 4452359, 4561013, 6137188, 7567999, 7834997, 8962082 and 2 more]; GMPS [PMID 4073493, 17143551, 17143552]; HADHB [PMID 7558027, 7567999, 7649996, 7775433, 7846063, 7923814 and 20 more]; HMGCS2 [PMID 7893153, 20195903, 20490924]; HSD17B10 [PMID 4452359, 6137188, 7567999, 7834997, 8962082, 11750882]; HSD17B4 [PMID 4452359, 6137188, 7567999, 7834997, 8962082, 10600649 and 2 more]; ITPA [PMID 10727395]; LSS [PMID 7946524, 11969204, 17925399, 17925400, 18830876, 18830877]; MCAT [PMID 12882974, 20195903, 20490924]; MCCC1 [PMID 7059658, 20195903, 20490924]; MCCC2 [PMID 7059658, 20195903, 20490924]; MECR [PMID 4452359, 6137188, 7567999, 7834997, 8962082, 11750882]; MPST [PMID 12654921, 20195903, 20490924]; MTHFD1 [PMID 10727395]; MYO5B [PMID 7567999, 7946524, 11969204]; NAGS [PMID 7126172, 8898873, 12459178, 12594532, 20195903, 20490924]; OLAH [PMID 4452359, 6137188, 7567999, 7834997, 8962082, 9159116 and 1 more]; OXCT1 [PMID 10964512, 11756565, 17143551, 17143552]; OXCT2 [PMID 10964512, 11756565, 17143551, 17143552].
HADH catalyses a step that follows the step catalysed by OXSM [PMID 7567999]; PANK1 [PMID 1121274, 1679347, 3194209, 6378901, 8241273, 20195903 and 1 more]; PANK2 [PMID 1121274, 1679347, 3194209, 6378901, 8241273, 20195903 and 1 more]; PANK3 [PMID 1121274, 1679347, 3194209, 6378901, 8241273, 20195903 and 1 more]; PANK4 [PMID 1121274, 1679347, 3194209, 6378901, 8241273, 20195903 and 1 more]; PECR [PMID 4452359, 6137188, 7567999, 7834997, 8962082, 11750882]; SCD [PMID 8076640, 9620315, 20195903, 20490924]; SCD5 [PMID 8076640, 9620315, 20195903, 20490924]; SCP2 [PMID 10706581, 20195903, 20490924]; SDHA [PMID 6945861, 20195903, 20490924]; SDHB [PMID 6945861, 20195903, 20490924]; SDHC [PMID 6945861, 20195903, 20490924]; SDHD [PMID 6945861, 20195903, 20490924]; SDS [PMID 34392, 6151837, 7696329, 11322891, 12545200, 16951743 and 2 more]; SLC25A16 [PMID 14598172, 20195903, 20490924]; SLC7A9 [PMID 10727395, 12739169]; SPR [PMID 1735445, 1988962, 2355017, 6361812, 7892212, 20195903 and 1 more]; SUCLA2 [PMID 9765291, 13783048, 20195903, 20490924]; SUCLG1 [PMID 9765291, 13783048, 20195903, 20490924]; SUCLG2 [PMID 9765291, 13783048, 20195903, 20490924]; TUBA8 [PMID 4452359, 6137188, 7567999, 7649996, 7775433, 7834997 and 23 more].
HADH catalyses a step that precedes the step catalysed by ACAA1 [PMID 2817332, 3597357, 4062874, 6766863, 7567999, 7946524 and 4 more]; ACAA2 [PMID 2817332, 3597357, 4062874, 7567999, 7649996, 7775433 and 21 more]; ACACB [PMID 10677481, 20195903, 20490924]; ACAD10 [PMID 2565344, 3035565, 7698750, 8276399, 12359132, 12359260 and 3 more]; ACAD11 [PMID 2565344, 3035565, 7698750, 8276399, 12359132, 12359260 and 3 more]; ACAD8 [PMID 2565344, 3035565, 7698750, 8276399, 12359132, 12359260 and 3 more]; ACAD9 [PMID 2565344, 3035565, 7698750, 8276399, 12359132, 12359260 and 3 more]; ACADL [PMID 7775433, 8973539, 10407780, 11356164, 11356167]; ACADM [PMID 1730577, 1912723, 2565344, 3035565, 7318031, 7698750 and 7 more]; ACADS [PMID 2565344, 3035565, 7698750, 8276399, 12359132, 12359260 and 3 more]; ACADSB [PMID 2565344, 3035565, 7698750, 8276399, 12359132, 12359260 and 3 more]; ACAT1 [PMID 676035, 3709573, 8687463, 10231530, 17143551, 17143552 and 2 more]; ACOT2 [PMID 11013297]; ACOT7 [PMID 11013297]; ACOX1 [PMID 7775433, 8973539, 10407780, 11356164, 11356167]; ACSS1 [PMID 4140137, 4190298, 10727395]; ACSS2 [PMID 4140137, 4190298, 10727395]; ACSS3 [PMID 4140137, 4190298, 10727395]; ADH1A [PMID 20195903, 20490924]; ADH1B [PMID 20195903, 20490924]; ADH1C [PMID 20195903, 20490924]; ADH4 [PMID 20195903, 20490924]; ADH5 [PMID 20195903, 20490924]; ADH6 [PMID 20195903, 20490924]; ADH7 [PMID 20195903, 20490924].
HADH catalyses a step that precedes the step catalysed by AGPAT4 [PMID 6361812, 8132483, 14598172, 20195903, 20490924]; ALDH1B1 [PMID 12654921, 20195903, 20490924]; ALDH1L1 [PMID 10727395]; ALDH2 [PMID 12654921, 20195903, 20490924]; ALDH3A2 [PMID 12654921, 20195903, 20490924]; ALDH7A1 [PMID 12654921, 20195903, 20490924]; ALDH9A1 [PMID 12654921, 20195903, 20490924]; AUH [PMID 7558027, 9073515, 17143551, 17143552]; COASY [PMID 12654921, 20195903, 20490924]; CPT2 [PMID 20195903, 20490924]; CRAT [PMID 3759988, 11257506, 20195903, 20490924]; CS [PMID 9933076, 16006620, 20195903, 20490924]; DBI [PMID 8001684, 11859412, 16908521, 20195903, 20490924, 20511713]; ECHDC2 [PMID 7558027, 9073515, 17143551, 17143552]; ECHS1 [PMID 1730577, 1912723, 4452359, 6137188, 7318031, 7558027 and 27 more]; ECI1 [PMID 7775433, 11356164, 20195903, 20490924]; ECI2 [PMID 7775433, 11356164]; EGFR [PMID 6361812, 8132483, 14598172, 20195903, 20490924]; ELOVL2 [PMID 6361812, 8132483, 14598172, 20195903, 20490924]; ELOVL5 [PMID 6361812, 8132483, 14598172, 20195903, 20490924]; ELOVL6 [PMID 6361812, 8132483, 14598172, 20195903, 20490924]; ENPP1 [PMID 1121274, 1679347, 3194209, 6378901, 8241273, 20195903 and 1 more]; ESCO1 [PMID 6361812, 8132483, 14598172, 20195903, 20490924]; ESCO2 [PMID 6361812, 8132483, 14598172, 20195903, 20490924]; ESD [PMID 4436331, 8460164, 10727395].
HADH catalyses a step that precedes the step catalysed by FASN [PMID 4452359, 6137188, 7567999, 7834997, 8962082, 11750882 and 2 more]; GCAT [PMID 10712613, 20195903, 20490924]; GGT1 [PMID 4452359, 6137188, 7567999, 7834997, 8962082, 11750882]; GGT5 [PMID 4452359, 6137188, 7567999, 7834997, 8962082, 11750882]; GLYCTK [PMID 220505, 4452359, 5671058, 6137188, 7567999, 7834997 and 2 more]; HADHB [PMID 1550553, 2817332, 3597357, 4062874, 7558027, 7567999 and 27 more]; HMGCS2 [PMID 7893153, 8687463, 10231530, 11479731, 17143551, 17143552 and 2 more]; HSD17B10 [PMID 4452359, 6137188, 7567999, 7834997, 8962082, 11750882]; HSD17B4 [PMID 4452359, 6137188, 7567999, 7834997, 8962082, 11750882]; HYAL3 [PMID 6361812, 8132483, 14598172, 20195903, 20490924]; ITPA [PMID 10727395]; LPGAT1 [PMID 6361812, 8132483, 14598172, 20195903, 20490924]; MBOAT2 [PMID 6361812, 8132483, 14598172, 20195903, 20490924]; MBOAT7 [PMID 6361812, 8132483, 14598172, 20195903, 20490924]; MECR [PMID 4452359, 6137188, 7567999, 7834997, 8962082, 11750882]; MTHFD1 [PMID 10727395]; MYO5B [PMID 3597357, 4062874, 7567999, 7946524, 10502673, 11969204]; NAGS [PMID 7126172, 8898873, 12459178, 12594532, 20195903, 20490924]; OLAH [PMID 4452359, 6137188, 7567999, 7834997, 8962082, 9159116 and 1 more]; OXCT1 [PMID 10964512, 11756565, 17143551, 17143552]; OXCT2 [PMID 10964512, 11756565, 17143551, 17143552]; OXSM [PMID 6361812, 7567999, 8132483, 14598172, 20195903, 20490924]; PANK1 [PMID 1121274, 1679347, 3194209, 6378901, 8241273, 20195903 and 1 more]; PANK2 [PMID 1121274, 1679347, 3194209, 6378901, 8241273, 20195903 and 1 more]; PANK3 [PMID 1121274, 1679347, 3194209, 6378901, 8241273, 20195903 and 1 more].
HADH catalyses a step that precedes the step catalysed by PANK4 [PMID 1121274, 1679347, 3194209, 6378901, 8241273, 20195903 and 1 more]; PCCA [PMID 3460076, 8188292]; PCCB [PMID 3460076, 8188292]; PECR [PMID 4452359, 6137188, 7567999, 7834997, 8962082, 11750882]; PNPLA3 [PMID 6361812, 8132483, 14598172, 20195903, 20490924]; SCP2 [PMID 2817332, 10231530, 10706581]; SDS [PMID 34392, 6151837, 7696329, 11322891, 12545200, 16951743 and 2 more]; SLC26A4 [PMID 10727395, 12759755]; SLC33A1 [PMID 6361812, 8132483, 14598172, 20195903, 20490924]; SLC7A9 [PMID 10727395, 12739169]; TAFAZZIN [PMID 6361812, 8132483, 14598172, 20195903, 20490924]; TM7SF2 [PMID 7946524, 11969204, 16784888]; TUBA8 [PMID 4452359, 6137188, 7567999, 7649996, 7775433, 7834997 and 19 more].
HADH controls consumption of (2-trans,6-cis)-dodeca-2,6-dienoyl-CoA [PMID 20195903, 20490924]; (3S)-3-Hydroxy-cis,cis-palmito-7,10-dienoyl-CoA [PMID 7775433, 10407780]; (R)-3-hydroxybutanoyl-CoA(4-) [PMID 17143551, 17143552]; 2,5-diamino-6-ribosylamino-4(3H)pyrimidinone 5'-triphosphate [PMID 10727395]; 3-Oxododecanoyl-[acp] [PMID 4452359, 6137188, 7567999, 7834997, 8962082, 11750882]; 3-Oxooctanoyl-[acp] [PMID 4452359, 6137188, 7567999, 7834997, 8962082, 11750882]; 3-oxopalmitoyl-[acyl-carrier protein] [PMID 4452359, 6137188, 7567999, 7834997, 8962082, 11750882]; 4,4-dimethyl-5alpha-cholesta-8,14,24-trien-3beta-ol [PMID 7946524, 11969204]; FAD [PMID 20195903, 20490924]; Hexanoyl-[acp] [PMID 4452359, 6137188, 7567999, 7834997, 8962082, 11750882]; acetoacetyl-CoA(4-) [PMID 17143551, 17143552]; butyryl-CoA(4-) [PMID 20195903, 20490924]; carboxyacetyl-[acyl-carrier protein] [PMID 4452359, 6137188, 7567999, 7834997, 8962082, 11750882]; coenzyme A(4-) [PMID 20195903, 20490924]; coproporphyrinogen I [PMID 17360334]; decanoyl-CoA(4-) [PMID 20195903, 20490924]; decanoyl-[acyl-carrier protein] [PMID 4452359, 6137188, 7567999, 7834997, 8962082, 11750882]; formamidopyrimidine nucleoside triphosphate [PMID 10727395]; formate [PMID 7946524, 10727395, 11969204]; hexanoyl-CoA [PMID 12654921]; holo-[acyl-carrier protein] [PMID 4452359, 6137188, 7567999, 7834997, 8962082, 11750882]; lanosterol [PMID 7946524, 11969204]; lauroyl-CoA(4-) [PMID 20195903, 20490924]; myristoyl-[acyl-carrier protein] [PMID 4452359, 6137188, 7567999, 7834997, 8962082, 11750882]; nonanoyl-CoA.
HADH controls consumption of octanoyl-CoA(4-) [PMID 20195903, 20490924]; pentanoyl-CoA; trans-Dec-2-enoyl-[acp] [PMID 7567999]; trans-Hex-2-enoyl-[acp] [PMID 7567999]; trans-Tetradec-2-enoyl-[acp] [PMID 7567999]; trans-dec-2-enoyl-CoA(4-) [PMID 20195903, 20490924]; trans-dec-3-enoyl-CoA [PMID 7775433, 11356164]; trans-hex-2-enoyl-CoA [PMID 12654921, 20195903, 20490924]; uroporphyrinogen I [PMID 17360334].
HADH controls production of (3S)-3-Hydroxy-cis,cis-palmito-7,10-dienoyl-CoA [PMID 7775433, 10407780]; (R)-3-hydroxybutanoyl-CoA(4-) [PMID 17143551, 17143552]; 2,5-diamino-6-ribosylamino-4(3H)pyrimidinone 5'-triphosphate [PMID 10727395]; 3-Oxododecanoyl-[acp] [PMID 4452359, 6137188, 7567999, 7834997, 8962082, 11750882]; 3-Oxooctanoyl-[acp] [PMID 4452359, 6137188, 7567999, 7834997, 8962082, 11750882]; 3-oxopalmitoyl-[acyl-carrier protein] [PMID 4452359, 6137188, 7567999, 7834997, 8962082, 11750882]; 4,4-dimethyl-5alpha-cholesta-8,14,24-trien-3beta-ol [PMID 7946524, 11969204]; Hexanoyl-[acp] [PMID 4452359, 6137188, 7567999, 7834997, 8962082, 11750882]; acetoacetyl-CoA(4-) [PMID 8687463, 10231530, 17143551, 17143552]; acetyl-CoA(4-) [PMID 20195903, 20490924]; butyryl-CoA(4-) [PMID 20195903, 20490924]; carboxyacetyl-[acyl-carrier protein] [PMID 4452359, 6137188, 7567999, 7834997, 8962082, 11750882]; coproporphyrinogen I [PMID 17360334]; decanoyl-CoA(4-) [PMID 20195903, 20490924]; decanoyl-[acyl-carrier protein] [PMID 4452359, 6137188, 7567999, 7834997, 8962082, 11750882]; formamidopyrimidine nucleoside triphosphate [PMID 10727395]; formate [PMID 7946524, 10727395, 11969204]; hexanoyl-CoA [PMID 12654921]; holo-[acyl-carrier protein] [PMID 4452359, 6137188, 7567999, 7834997, 8962082, 11750882]; lanosterol [PMID 7946524, 11969204]; myristoyl-[acyl-carrier protein] [PMID 4452359, 6137188, 7567999, 7834997, 8962082, 11750882]; nonanoyl-CoA; octanoyl-CoA(4-) [PMID 20195903, 20490924]; pentanoyl-CoA; propionyl-CoA(4-).
HADH controls production of trans-Dec-2-enoyl-[acp] [PMID 7567999]; trans-Hex-2-enoyl-[acp] [PMID 7567999]; trans-Tetradec-2-enoyl-[acp] [PMID 7567999]; trans-dec-3-enoyl-CoA [PMID 7775433, 11356164]; trans-hex-2-enoyl-CoA [PMID 12654921]; uroporphyrinogen I [PMID 17360334].
HADH is in a complex with ACAA2; ACADM; ACADS; ECHS1.